Pathway figure: mTOR-Mediated Regulation of Immune Responses in Cancer and Tumor Microenvironment
Paper: mTOR-Mediated Regulation of Immune Responses in Cancer and Tumor Microenvironment. Sahar Mafi, et al. Front Immunol. 2021;12:774103. PMC8894239, F2

Caption: Metabolic competition between tumor cells and T cells in the tumor microenvironment. The nutrient interplay between malignant and nonmalignant cells, especially immune cells, can potentially influence cancer cells growth, survival, and function. Tumors might inhibit immunity through nutrient consumption and simultaneously produce metabolites to inhibit T cell function, resulting in tumor escape from the immune system. In TME, tumor cells outcompete T cells for glucose, leading to sustained mTOR signaling and glycolysis in the tumor cells. Additionally, increased glycolysis by tumor cells leads to the release of lactate via MCT4, which enhances immunosuppression and angiogenesis. In contrast to PD-1 and CTLA-4, which inhibit the mTOR-mediated upregulation of glycolysis, the co-stimulation of the CD28 signaling pathway and signaling mediated via cytokines such as IL-2 and IL-15 activates PI3K/Akt/mTOR pathway to promote the switch of the T cell metabolism to glycolysis. Tumor cells also affect T cells via releasing high-[K+]e, which induced inhibition of TCR-mediated Akt and mTOR phosphorylation and induced the upregulation of PD-1. Cancer cells also evade immune responses by releasing cytosolic ARG1 or mitochondrial ARG2 results in diminished levels of arginine and reduced mTOR activity and inhibition of T cells in the TME. Additionally, upregulation of IDO1 and TDO2 by cancer cells leads to the tryptophan degradation into kynurenine which supports the Treg phenotype in an AhR repentant manner. Overexpression of mTORC2 target SGK1 mediates tumor growth and invasion in different cancer types. Overexpression of the SGK1 target, NDRG1, is suggested to stimulate IL-1 expression and promote tumor angiogenesis through JNK/AP-1 activation. Both mTORC1 and mTORC2 signaling induce lipogenesis and fatty acid uptake through promoting SREBP1 and PPARγ. CCL2 secreted by TAMs render cancer cells resistance through activating the PI3K/Akt/mTOR pathway. TME, tumor microenvironment; mTOR, mammalian target of rapamycin; MCT4, monocarboxylate transporter 4; ARG1, arginase 1; IDO1, indoleamine-2,3-dioxygenase 1; TDO2, tryptophan-2,3-dioxygenase 2; AhR, aryl hydrocarbon receptor; Treg, regulatory T cell; SREBP1, sterol regulatory element-binding protein 1; PPARγ, peroxisome proliferator-activated receptor-γ; CCL2, CC‐chemokine ligand 2; TAMs, tumor associated macrophages; PD-1, Programmed cell death protein 1; CTLA4, Cytotoxic T-Lymphocyte Associated Protein 4; NDRG1, N-myc downstream-regulated gene 1 protein; MCT4, monocarboxylate transporter 4.
